Organism: Homo sapiens

Subunits
Integrin alpha-V (ITGAV, UniProt P06756). The alpha-V (ITGAV) integrins are receptors for vitronectin, cytotactin, fibronectin, fibrinogen, laminin, matrix metalloproteinase-2, osteopontin, osteomodulin, prothrombin, thrombospondin and vWF. They recognize the sequence R-G-D in a wide array of ligands. In case of HIV-1 infection, the interaction with extracellular viral Tat protein seems to enhance angiogenesis in Kaposi's sarcoma lesions.
Integrin beta-3 (ITGB3, UniProt P05106)
Vitronectin (VTN, UniProt P04004). Vitronectin is a cell adhesion and spreading factor found in serum and tissues. Vitronectin interact with glycosaminoglycans and proteoglycans. Is recognized by certain members of the integrin family and serves as a cell-to-substrate adhesion molecule. Inhibitor of the membrane-damaging effect of the terminal cytolytic complement pathway.

Enzyme or complex: ITGB3-ITGAV-VTN complex